# fatty acid omega-hydroxylase
KEGG ortholog K13407
Symbol: CYP94A1
EC: 1.14.-.-

## Reactions catalysed
9,10-Epoxystearate + NADPH + Oxygen + H+ <=> 9,10-Epoxy-18-hydroxystearate + NADP+ + H2O (R09453)
9,10-Dihydroxystearate + NADPH + Oxygen + H+ <=> 9,10,18-Trihydroxystearate + NADP+ + H2O (R09461)

## Pathways
Cutin, suberine and wax biosynthesis (map00073)

## Functional classification
KEGG Orthology (KO) > Brite Hierarchies > Protein families: metabolism > Cytochrome P450
Cytochrome P450 > Cytochrome P450, plant type > CYP94 family

## References
Tijet N et al. Functional expression in yeast and characterization of a clofibrate-inducible plant cytochrome P-450 (CYP94A1) involved in cutin monomers synthesis. Biochem J 332 ( Pt 2):583-9 (1998) PMID:9601090
